Curated chemical-gene interactions, Comparative Toxicogenomics Database (part 2 of 2)
Organism: Rattus norvegicus

- [the compound co-treated with Diethylnitrosamine] results in increased expression of MGST2 mRNA (PMID 16158176)
- [Diethylnitrosamine co-treated with the compound] results in increased expression of MGST2 mRNA (PMID 14656948)
- [Diethylnitrosamine co-treated with the compound] results in increased expression of MKI67 protein (PMID 17393424, 23665045)
- Diosmin inhibits the reaction [the compound results in increased expression of MKI67 protein] (PMID 23665045)
- Diosmin inhibits the reaction [[Diethylnitrosamine co-treated with the compound] results in increased expression of MKI67 protein] (PMID 23665045)
- Vanadium inhibits the reaction [the compound results in increased expression of MKI67 protein] (PMID 15565650)
- Vanadium inhibits the reaction [the compound results in increased expression of MT1A protein] (PMID 15565650)
- [the compound co-treated with Diethylnitrosamine] results in increased expression of MYC protein (PMID 17696247)
- Drugs, Chinese Herbal inhibits the reaction [[the compound co-treated with Diethylnitrosamine] results in increased expression of MYC protein] (PMID 17696247)
- Acetylcysteine inhibits the reaction [[Diethylnitrosamine co-treated with the compound] results in increased phosphorylation of NFKBIA protein] (PMID 18404532)
- [Diethylnitrosamine co-treated with the compound] results in increased phosphorylation of NFKBIA protein (PMID 18404532)
- S-Adenosylmethionine inhibits the reaction [[Diethylnitrosamine co-treated with the compound] results in increased phosphorylation of NFKBIA protein] (PMID 18404532)
- [the compound results in increased abundance of Reactive Oxygen Species] which results in increased degradation of NFKBIB protein (PMID 11020383)
- [the compound co-treated with Diethylnitrosamine] results in increased expression of NINJ1 mRNA (PMID 16158176)
- [Diethylnitrosamine co-treated with the compound] results in increased expression of NINJ1 mRNA (PMID 14656948)
- [Diethylnitrosamine co-treated with the compound] results in increased expression of NOS2 protein (PMID 23665045)
- Diosmin inhibits the reaction [[Diethylnitrosamine co-treated with the compound] results in increased expression of NOS2 protein] (PMID 23665045)
- geraniol inhibits the reaction [the compound results in increased expression of NOS2 protein] (PMID 26364502)
- [Diethylnitrosamine co-treated with the compound] results in increased expression of PCNA protein (PMID 17393424, 23665045)
- Diosmin inhibits the reaction [the compound results in increased expression of PCNA protein] (PMID 23665045)
- Diosmin inhibits the reaction [[Diethylnitrosamine co-treated with the compound] results in increased expression of PCNA protein] (PMID 23665045)
- geraniol inhibits the reaction [the compound results in increased expression of PCNA protein] (PMID 26364502)
- Vanadium inhibits the reaction [the compound results in increased expression of PCNA protein] (PMID 16352317)
- [the compound co-treated with Diethylnitrosamine] results in increased expression of PDIA3 mRNA (PMID 16158176)
- [Diethylnitrosamine co-treated with the compound] results in increased expression of PDIA3 mRNA (PMID 14656948)
- [the compound co-treated with Diethylnitrosamine] results in decreased expression of PHYH mRNA (PMID 16158176)
- [Diethylnitrosamine co-treated with the compound] results in decreased expression of PHYH mRNA (PMID 14656948)
- [the compound co-treated with Diethylnitrosamine] results in increased expression of PRKCH mRNA (PMID 16158176)
- [Diethylnitrosamine co-treated with the compound] results in increased expression of PRKCH mRNA (PMID 14656948)
- RB1 protein affects the reaction [the compound results in increased expression of PSMD10 protein] (PMID 16448463)
- [the compound co-treated with Diethylnitrosamine] results in increased expression of PTGR1 mRNA (PMID 16158176)
- [Diethylnitrosamine co-treated with the compound] results in increased expression of PTGS2 protein (PMID 23665045)
- Diosmin inhibits the reaction [[Diethylnitrosamine co-treated with the compound] results in increased expression of PTGS2 protein] (PMID 23665045)
- geraniol inhibits the reaction [the compound results in increased expression of PTGS2 protein] (PMID 26364502)
- the compound results in increased expression of and results in increased phosphorylation of RB1 protein (PMID 15158336)
- geraniol inhibits the reaction [the compound results in increased expression of RELA protein] (PMID 26364502)
- [the compound co-treated with Diethylnitrosamine] results in decreased expression of RGN mRNA (PMID 16158176)
- [Diethylnitrosamine co-treated with the compound] results in decreased expression of RGN mRNA (PMID 14656948)
- [the compound co-treated with Diethylnitrosamine] results in increased expression of RPLP0 mRNA (PMID 16158176)
- [Diethylnitrosamine co-treated with the compound] results in increased expression of RPLP0 mRNA (PMID 14656948)
- [the compound co-treated with Diethylnitrosamine] results in increased expression of SCPEP1 mRNA (PMID 16158176)
- [Diethylnitrosamine co-treated with the compound] results in increased expression of SCPEP1 mRNA (PMID 14656948)
- [the compound co-treated with Diethylnitrosamine] results in decreased expression of SLCO1A4 mRNA (PMID 16158176)
- [the compound co-treated with Diethylnitrosamine] results in decreased expression of SLCO1B2 mRNA (PMID 16158176)
- [Diethylnitrosamine co-treated with the compound] results in decreased expression of SLCO1B2 mRNA (PMID 14656948)
- [the compound co-treated with Diethylnitrosamine] results in increased phosphorylation of SMAD2 protein (PMID 15368444)
- [the compound co-treated with Diethylnitrosamine] results in increased phosphorylation of SMAD3 protein (PMID 15368444)
- [Diethylnitrosamine co-treated with the compound] results in decreased activity of SOD1 protein (PMID 17761372)
- [Diethylnitrosamine co-treated with the compound] results in increased expression of and results in increased activity of SOD2 protein (PMID 17761372)
- O-(Chloroacetylcarbamoyl)fumagillol inhibits the reaction [[Diethylnitrosamine co-treated with the compound] results in increased expression of and results in increased activity of SOD2 protein] (PMID 17761372)
- [the compound co-treated with Diethylnitrosamine] results in increased expression of SPG7 mRNA (PMID 16158176)
- [Diethylnitrosamine co-treated with the compound] results in increased expression of SPG7 mRNA (PMID 14656948)
- Dexamethasone inhibits the reaction [[Diethylnitrosamine co-treated with the compound] results in increased activity of STAT3 protein] (PMID 12957465)
- [Diethylnitrosamine co-treated with the compound] results in increased activity of STAT3 protein (PMID 12957465)
- [the compound co-treated with Diethylnitrosamine] results in decreased expression of SULT1E1 mRNA (PMID 16158176)
- [Diethylnitrosamine co-treated with the compound] results in decreased expression of SULT1E1 mRNA (PMID 14656948)
- [the compound co-treated with Diethylnitrosamine] results in increased expression of TALDO1 mRNA (PMID 16158176)
- [Diethylnitrosamine co-treated with the compound] results in increased expression of TALDO1 mRNA (PMID 14656948)
- [the compound co-treated with Diethylnitrosamine] results in increased expression of TCEAL9 mRNA (PMID 16158176)
- [Diethylnitrosamine co-treated with the compound] results in increased expression of TCEAL9 mRNA (PMID 14656948)
- [the compound co-treated with Diethylnitrosamine] results in increased expression of TGFB1 protein (PMID 15368444)
- [the compound co-treated with Diethylnitrosamine] results in increased expression of TKT mRNA (PMID 16158176)
- [Diethylnitrosamine co-treated with the compound] results in increased expression of TKT mRNA (PMID 14656948)
- [the compound co-treated with Diethylnitrosamine] results in increased expression of TNF protein (PMID 18271918)
- Diosmin inhibits the reaction [the compound results in increased expression of TNF protein] (PMID 23665045)
- [Diethylnitrosamine co-treated with the compound] affects the expression of and affects the localization of TP53 protein (PMID 11003613)
- [Diethylnitrosamine co-treated with the compound] affects the expression of TP53 protein (PMID 11915028)
- [Diethylnitrosamine co-treated with the compound] results in decreased expression of TP53 mRNA (PMID 14633663)
- [Diethylnitrosamine co-treated with the compound] results in increased expression of TP53 protein (PMID 23665045)
- Diosmin inhibits the reaction [[Diethylnitrosamine co-treated with the compound] results in increased expression of TP53 protein] (PMID 23665045)
- Vanadium promotes the reaction [the compound results in increased expression of TP53 protein] (PMID 15565650)
- [the compound co-treated with Diethylnitrosamine] results in decreased expression of TRP53INP1 mRNA (PMID 16158176)
- [Diethylnitrosamine co-treated with the compound] results in decreased expression of TRP53INP1 mRNA (PMID 14656948)
- [the compound co-treated with Diethylnitrosamine] results in increased expression of TRPM2 mRNA (PMID 16158176)
- geraniol inhibits the reaction [the compound results in increased expression of VEGFA protein] (PMID 26364502)
- Diosmin inhibits the reaction [the compound results in increased activity of XDH protein] (PMID 23665045)

Effects on cell and tissue processes:
- the compound results in increased apoptotic process, in Hepatocytes, Cells, Cultured (PMID 8640813)
- Phenobarbital inhibits the reaction [the compound results in increased apoptotic process], in Hepatocytes, Cells, Cultured (PMID 8640813)
- Tetrachlorodibenzodioxin inhibits the reaction [the compound results in increased apoptotic process], in Hepatocytes, Cells, Cultured (PMID 8640813)
- the compound results in increased cell population proliferation, in Hepatocytes (PMID 18090125)
- Acetaminophen inhibits the reaction [the compound results in increased cell population proliferation], in Hepatocytes (PMID 18090125)
- the compound results in decreased DNA synthesis involved in DNA repair, in Hepatocytes, Cells, Cultured (PMID 29319817)
- the compound results in decreased DNA synthesis involved in DNA replication, in Hepatocytes, Cells, Cultured (PMID 29319817)
- the compound results in increased glutathione metabolic process, in Liver (PMID 26364502)
- [the compound results in increased glutathione metabolic process] which results in decreased abundance of Glutathione, in Liver (PMID 26364502)
- geraniol inhibits the reaction [the compound results in increased glutathione metabolic process], in Liver (PMID 26364502)
- geraniol inhibits the reaction [[the compound results in increased glutathione metabolic process] which results in decreased abundance of Glutathione], in Liver (PMID 26364502)
- [the compound results in decreased histone H3-K18 acetylation] which affects the methylation of MAT1A exon, in Liver (PMID 22213190)
- [the compound results in decreased histone H3-K18 acetylation] which affects the methylation of MAT1A promoter, in Liver (PMID 22213190)
- [the compound results in decreased histone H3-K27 trimethylation] which results in decreased methylation of MTHFR promoter, in Liver (PMID 22213190)
- [the compound results in increased histone H3-K27 trimethylation] which affects the methylation of MAT1A exon, in Liver (PMID 22213190)
- [the compound results in increased histone H3-K27 trimethylation] which affects the methylation of MAT1A promoter, in Liver (PMID 22213190)
- [the compound results in decreased histone H3-K9 trimethylation] which results in decreased methylation of MTHFR promoter, in Liver (PMID 22213190)
- the compound results in increased lipid oxidation, in Liver (PMID 26364502)
- [the compound results in increased lipid oxidation] which results in increased abundance of Malondialdehyde, in Liver (PMID 26364502)
- Acetylcysteine inhibits the reaction [[Diethylnitrosamine co-treated with the compound] results in increased lipid oxidation], in Liver (PMID 18404532)
- Acetylcysteine inhibits the reaction [[[Diethylnitrosamine co-treated with the compound] results in increased lipid oxidation] which results in increased abundance of Malondialdehyde], in Liver (PMID 18404532)
- [Diethylnitrosamine co-treated with the compound] results in increased lipid oxidation, in Liver (PMID 18404532)
- [[Diethylnitrosamine co-treated with the compound] results in increased lipid oxidation] which results in increased abundance of Malondialdehyde, in Liver (PMID 18404532)
- geraniol inhibits the reaction [the compound results in increased lipid oxidation], in Liver (PMID 26364502)
- geraniol inhibits the reaction [[the compound results in increased lipid oxidation] which results in increased abundance of Malondialdehyde], in Liver (PMID 26364502)
- Quercetin inhibits the reaction [[Diethylnitrosamine co-treated with the compound] results in increased lipid oxidation], in Liver (PMID 18404532)
- Quercetin inhibits the reaction [[[Diethylnitrosamine co-treated with the compound] results in increased lipid oxidation] which results in increased abundance of Malondialdehyde], in Liver (PMID 18404532)
- S-Adenosylmethionine inhibits the reaction [[Diethylnitrosamine co-treated with the compound] results in increased lipid oxidation], in Liver (PMID 18404532)
- S-Adenosylmethionine inhibits the reaction [[[Diethylnitrosamine co-treated with the compound] results in increased lipid oxidation] which results in increased abundance of Malondialdehyde], in Liver (PMID 18404532)
- the compound results in increased negative regulation of glutathione peroxidase activity, in Liver (PMID 26364502)
- geraniol inhibits the reaction [the compound results in increased negative regulation of glutathione peroxidase activity], in Liver (PMID 26364502)
- the compound results in increased negative regulation of superoxide dismutase activity, in Liver (PMID 26364502)
- geraniol inhibits the reaction [the compound results in increased negative regulation of superoxide dismutase activity], in Liver (PMID 26364502)
- [Diethylnitrosamine co-treated with the compound] results in increased positive regulation of apoptotic process, in Liver (PMID 20435455)
- geraniol promotes the reaction [[Diethylnitrosamine co-treated with the compound] results in increased positive regulation of apoptotic process], in Liver (PMID 20435455)
- the compound affects positive regulation of cell population proliferation, in Liver (PMID 23665045)
- [the compound co-treated with Diethylnitrosamine] affects positive regulation of cell population proliferation, in Liver (PMID 23665045)
- the compound results in increased positive regulation of cell population proliferation, in Liver, Hepatocytes (PMID 26364502)
- [Diethylnitrosamine co-treated with the compound] results in increased positive regulation of cell population proliferation, in Liver (PMID 20435455)
- Diosmin inhibits the reaction [the compound affects positive regulation of cell population proliferation], in Liver (PMID 23665045)
- Diosmin inhibits the reaction [[the compound co-treated with Diethylnitrosamine] affects positive regulation of cell population proliferation], in Liver (PMID 23665045)
- geraniol inhibits the reaction [the compound results in increased positive regulation of cell population proliferation], in Liver, Hepatocytes (PMID 26364502)
- Acetylcysteine inhibits the reaction [[Diethylnitrosamine co-treated with the compound] results in increased positive regulation of I-kappaB phosphorylation], in Liver (PMID 18404532)
- caffeic acid phenethyl ester inhibits the reaction [[Diethylnitrosamine co-treated with the compound] results in increased positive regulation of I-kappaB phosphorylation], in Liver (PMID 18404532)
- [Diethylnitrosamine co-treated with the compound] results in increased positive regulation of I-kappaB phosphorylation, in Liver (PMID 18404532)
- S-Adenosylmethionine inhibits the reaction [[Diethylnitrosamine co-treated with the compound] results in increased positive regulation of I-kappaB phosphorylation], in Liver (PMID 18404532)
- Acetylcysteine inhibits the reaction [[Diethylnitrosamine co-treated with the compound] results in increased positive regulation of NF-kappaB transcription factor activity], in Liver (PMID 18404532)
- caffeic acid phenethyl ester inhibits the reaction [[Diethylnitrosamine co-treated with the compound] results in increased positive regulation of NF-kappaB transcription factor activity], in Liver (PMID 18404532)
- [Diethylnitrosamine co-treated with the compound] results in increased positive regulation of NF-kappaB transcription factor activity, in Liver (PMID 18404532)
- Quercetin inhibits the reaction [[Diethylnitrosamine co-treated with the compound] results in increased positive regulation of NF-kappaB transcription factor activity], in Liver (PMID 18404532)
- S-Adenosylmethionine inhibits the reaction [[Diethylnitrosamine co-treated with the compound] results in increased positive regulation of NF-kappaB transcription factor activity], in Liver (PMID 18404532)
- Acetylcysteine inhibits the reaction [[Diethylnitrosamine co-treated with the compound] results in increased positive regulation of NIK/NF-kappaB signaling], in Liver (PMID 18404532)
- Acetylcysteine inhibits the reaction [[[Diethylnitrosamine co-treated with the compound] results in increased positive regulation of NIK/NF-kappaB signaling] which affects the localization of RELA protein], in Liver (PMID 18404532)
- caffeic acid phenethyl ester inhibits the reaction [[Diethylnitrosamine co-treated with the compound] results in increased positive regulation of NIK/NF-kappaB signaling], in Liver (PMID 18404532)
- caffeic acid phenethyl ester inhibits the reaction [[[Diethylnitrosamine co-treated with the compound] results in increased positive regulation of NIK/NF-kappaB signaling] which affects the localization of RELA protein], in Liver (PMID 18404532)
- [Diethylnitrosamine co-treated with the compound] results in increased positive regulation of NIK/NF-kappaB signaling, in Liver (PMID 18404532)
- [[Diethylnitrosamine co-treated with the compound] results in increased positive regulation of NIK/NF-kappaB signaling] which affects the localization of RELA protein, in Liver (PMID 18404532)
- Quercetin inhibits the reaction [[Diethylnitrosamine co-treated with the compound] results in increased positive regulation of NIK/NF-kappaB signaling], in Liver (PMID 18404532)
- Quercetin inhibits the reaction [[[Diethylnitrosamine co-treated with the compound] results in increased positive regulation of NIK/NF-kappaB signaling] which affects the localization of RELA protein], in Liver (PMID 18404532)
- S-Adenosylmethionine inhibits the reaction [[Diethylnitrosamine co-treated with the compound] results in increased positive regulation of NIK/NF-kappaB signaling], in Liver (PMID 18404532)
- S-Adenosylmethionine inhibits the reaction [[[Diethylnitrosamine co-treated with the compound] results in increased positive regulation of NIK/NF-kappaB signaling] which affects the localization of RELA protein], in Liver (PMID 18404532)
- [Diethylnitrosamine co-treated with the compound] results in increased positive regulation of protein localization to membrane, in Liver (PMID 20435455)
- [[Diethylnitrosamine co-treated with the compound] results in increased positive regulation of protein localization to membrane] which affects the localization of RHOA protein, in Liver (PMID 20435455)
- geraniol inhibits the reaction [[Diethylnitrosamine co-treated with the compound] results in increased positive regulation of protein localization to membrane], in Liver (PMID 20435455)
- geraniol inhibits the reaction [[[Diethylnitrosamine co-treated with the compound] results in increased positive regulation of protein localization to membrane] which affects the localization of RHOA protein], in Liver (PMID 20435455)
- beta-ionone inhibits the reaction [[Diethylnitrosamine co-treated with the compound] affects regulation of cholesterol metabolic process], in Plasma (PMID 20435455)
- beta-ionone inhibits the reaction [[[Diethylnitrosamine co-treated with the compound] affects regulation of cholesterol metabolic process] which results in increased abundance of Cholesterol], in Plasma (PMID 20435455)
- [Diethylnitrosamine co-treated with the compound] affects regulation of cholesterol metabolic process, in Plasma (PMID 20435455)
- [[Diethylnitrosamine co-treated with the compound] affects regulation of cholesterol metabolic process] which results in increased abundance of Cholesterol, in Plasma (PMID 20435455)
- the compound results in decreased S-adenosylmethionine biosynthetic process, in Liver (PMID 22213190)

Compound: 2-Acetylaminofluorene (MeSH D015073)
